Relations of Homo sapiens HMGN2P20 in Comparative Toxicogenomics Database, through Pathway Commons

HMGN2P20 is affected by cadmium dichloride [PMID 26472689]; propanal [PMID 26079696].